FLCN: pathway-derived functional interactions
Reactome functional interaction network. Organism: Homo sapiens.

FLCN acts on [activation] ATP6V0B, ATP6V0C, ATP6V0D1, ATP6V0D2, ATP6V0E1, ATP6V0E2, ATP6V1A, ATP6V1B1, ATP6V1B2, ATP6V1C1, ATP6V1C2, ATP6V1D, ATP6V1E1, ATP6V1E2, ATP6V1F, ATP6V1G1, ATP6V1G2, ATP6V1G3, ATP6V1H, LAMTOR1, LAMTOR2, LAMTOR3, LAMTOR4, LAMTOR5, RRAGA, RRAGB, RRAGC, RRAGD, TCIRG1.
FLCN is acted on by [expression control] EP300.
FLCN is functionally linked, without direction, to [same complex] FNIP1, FNIP2.